The Emodepside (Emodepside) Family (TC 8.C.6)

Transporter Classification Database family. Class 8: Accessory Factors Involved in Transport; subclass 8.C: Non-ribosomally synthesized toxins that target channels and carriers.

Nematode parasites infect humans and domestic animals. Treatment and prophylaxis require anthelmintic drugs because vaccination and sanitation is limited. Emodepside is a cyclooctadepsipeptide drug that has actions against nematodes, lungworm, and microfilaria. It has a novel mode of action which breaks resistance to the classical anthelmintics (benzimidazoles, macrocyclic lactones and cholinergic agonists). Martin et al. 2012 reviewed studies on its mode of action which suggest that it acts to inhibit neuronal and muscle activity of nematodes by increasing the opening of calcium-activated potassium (SLO-1) (e.g., TC# 1.A.1.3.3) channels.